triphosphoribosyl-dephospho-CoA synthase
Rhea reaction RHEA:15117

Enzyme classification: EC 2.4.2.52, triphosphoribosyl-dephospho-CoA synthase
Equation: 3'-dephospho-CoA + ATP = 2'-(5''-triphospho-alpha-D-ribosyl)-3'-dephospho-CoA + adenine
Left side:
- 3'-dephospho-CoA [3'-dephospho-CoA(2−)]: CHEBI:57328; formula C21H33N7O13P2S, charge -2; SMILES CC(C)(COP(=O)([O-])OP(=O)([O-])OC[C@H]1O[C@@H](n2cnc3c(N)ncnc32)[C@H](O)[C@@H]1O)[C@@H](O)C(=O)NCCC(=O)NCCS
- ATP [ATP(4−)]: CHEBI:30616; formula C10H12N5O13P3, charge -4; SMILES Nc1ncnc2c1ncn2[C@@H]1O[C@H](COP(=O)([O-])OP(=O)([O-])OP(=O)([O-])[O-])[C@@H](O)[C@H]1O
Right side:
- 2'-(5''-triphospho-alpha-D-ribosyl)-3'-dephospho-CoA [2'-(5-triphosphoribosyl)-3'-dephospho-CoA(6−)]: CHEBI:61378; formula C26H40N7O26P5S, charge -6; SMILES CC(C)(COP(=O)([O-])OP(=O)([O-])OC[C@H]1O[C@@H](n2cnc3c(N)ncnc32)[C@H](O[C@H]2O[C@H](COP(=O)([O-])OP(=O)([O-])OP(=O)([O-])[O-])[C@@H](O)[C@H]2O)[C@@H]1O)[C@@H](O)C(=O)NCCC(=O)NCCS
- adenine: CHEBI:16708; formula C5H5N5, charge 0; SMILES Nc1ncnc2[nH]cnc12
Reaction SMILES (left to right): CC(C)(COP(=O)([O-])OP(=O)([O-])OC[C@H]1O[C@@H](N2C=NC3=C2N=CN=C3N)[C@H](O)[C@@H]1O)[C@@H](O)C(=O)NCCC(=O)NCCS.NC1=NC=NC2=C1N=CN2[C@@H]1O[C@H](COP(=O)([O-])OP(=O)([O-])OP(=O)([O-])[O-])[C@@H](O)[C@H]1O>>CC(C)(COP(=O)([O-])OP(=O)([O-])OC[C@H]1O[C@@H](N2C=NC3=C2N=CN=C3N)[C@H](O[C@H]2O[C@H](COP(=O)([O-])OP(=O)([O-])OP(=O)([O-])[O-])[C@@H](O)[C@H]2O)[C@@H]1O)[C@@H](O)C(=O)NCCC(=O)NCCS.NC1=C2N=CNC2=NC=N1
Status: approved, chemically balanced.
Gene Ontology function: GO:0046917 triphosphoribosyl-dephospho-CoA synthase activity
Cross-references: EcoCyc 2.7.8.25-RXN; MetaCyc 2.7.8.25-RXN; KEGG R09675

Enzymes curated in Swiss-Prot (76 proteins, 71 organisms):
- Escherichia coli (strain K12): citG, 2-(5''-triphosphoribosyl)-3'-dephosphocoenzyme-A synthase (P77231; experimental; PMID:11042274)
- Acinetobacter calcoaceticus: mdcB, Probable 2-(5''-triphosphoribosyl)-3'-dephosphocoenzyme-A synthase (Q9RGM3)
- Albidiferax ferrireducens (strain ATCC BAA-621 / DSM 15236 / T118) (Rhodoferax ferrireducens): citG, Probable 2-(5''-triphosphoribosyl)-3'-dephosphocoenzyme-A synthase (Q21VT1; by sequence model)
- Azotobacter vinelandii (strain DJ / ATCC BAA-1303): mdcB, Probable 2-(5''-triphosphoribosyl)-3'-dephosphocoenzyme-A synthase (C1DNP5; by sequence model)
- Citrobacter koseri (strain ATCC BAA-895 / CDC 4225-83 / SGSC4696): citG, Probable 2-(5''-triphosphoribosyl)-3'-dephosphocoenzyme-A synthase (A8AJJ2; by sequence model)
- Escherichia coli (strain 55989 / EAEC): citG, 2-(5''-triphosphoribosyl)-3'-dephosphocoenzyme-A synthase (B7L8J6; by sequence model)
- Escherichia coli (strain ATCC 8739 / DSM 1576 / NBRC 3972 / NCIMB 8545 / WDCM 00012 / Crooks): citG, 2-(5''-triphosphoribosyl)-3'-dephosphocoenzyme-A synthase (B1IYJ3; by sequence model)
- Escherichia coli (strain K12 / MC4100 / BW2952): citG, 2-(5''-triphosphoribosyl)-3'-dephosphocoenzyme-A synthase (C4ZWA2; by sequence model)
- Escherichia coli (strain SE11): citG, 2-(5''-triphosphoribosyl)-3'-dephosphocoenzyme-A synthase (B6I0S2; by sequence model)
- Escherichia coli (strain SMS-3-5 / SECEC): citG, 2-(5''-triphosphoribosyl)-3'-dephosphocoenzyme-A synthase (B1LKK5; by sequence model)
- Escherichia coli (strain UTI89 / UPEC): citG, 2-(5''-triphosphoribosyl)-3'-dephosphocoenzyme-A synthase (Q1REU9; by sequence model)
- Escherichia coli O127:H6 (strain E2348/69 / EPEC): citG, 2-(5''-triphosphoribosyl)-3'-dephosphocoenzyme-A synthase (B7UKQ5; by sequence model)
- Escherichia coli O139:H28 (strain E24377A / ETEC): citG, 2-(5''-triphosphoribosyl)-3'-dephosphocoenzyme-A synthase (A7ZIZ9; by sequence model)
- Escherichia coli O157:H7: citG, 2-(5''-triphosphoribosyl)-3'-dephosphocoenzyme-A synthase (P58161)
- Escherichia coli O17:K52:H18 (strain UMN026 / ExPEC): citG, 2-(5''-triphosphoribosyl)-3'-dephosphocoenzyme-A synthase (B7N9L9; by sequence model)
- Escherichia coli O1:K1 / APEC: citG, 2-(5''-triphosphoribosyl)-3'-dephosphocoenzyme-A synthase (A1A8P2; by sequence model)
- Escherichia coli O45:K1 (strain S88 / ExPEC): citG, 2-(5''-triphosphoribosyl)-3'-dephosphocoenzyme-A synthase (B7MF26; by sequence model)
- Escherichia coli O6:H1 (strain CFT073 / ATCC 700928 / UPEC): citG, 2-(5''-triphosphoribosyl)-3'-dephosphocoenzyme-A synthase (Q8FK04)
- Escherichia coli O6:K15:H31 (strain 536 / UPEC): citG, 2-(5''-triphosphoribosyl)-3'-dephosphocoenzyme-A synthase (Q0TK59; by sequence model)
- Escherichia coli O7:K1 (strain IAI39 / ExPEC): citG, 2-(5''-triphosphoribosyl)-3'-dephosphocoenzyme-A synthase (B7NLX3; by sequence model)
- Escherichia coli O8 (strain IAI1): citG, 2-(5''-triphosphoribosyl)-3'-dephosphocoenzyme-A synthase (B7M4U5; by sequence model)
- Escherichia coli O81 (strain ED1a): citG, 2-(5''-triphosphoribosyl)-3'-dephosphocoenzyme-A synthase (B7MRQ1; by sequence model)
- Escherichia coli O9:H4 (strain HS): citG, 2-(5''-triphosphoribosyl)-3'-dephosphocoenzyme-A synthase (A7ZXP0; by sequence model)
- Escherichia fergusonii (strain ATCC 35469 / DSM 13698 / CCUG 18766 / IAM 14443 / JCM 21226 / LMG 7866 / NBRC 102419 / NCTC 12128 / CDC 0568-73): citG, 2-(5''-triphosphoribosyl)-3'-dephosphocoenzyme-A synthase (B7LWM0; by sequence model)
- Haemophilus ducreyi (strain 35000HP / ATCC 700724): citG, 2-(5''-triphosphoribosyl)-3'-dephosphocoenzyme-A synthase (O30827)
- Haemophilus influenzae (strain ATCC 51907 / DSM 11121 / KW20 / Rd): citXG, Protein CitXG (P44458)
- Klebsiella pneumoniae: citG, 2-(5''-triphosphoribosyl)-3'-dephosphocoenzyme-A synthase (P45414); mdcB, 2-(5''-triphosphoribosyl)-3'-dephosphocoenzyme-A synthase (P71422)
- Lactiplantibacillus plantarum (strain ATCC BAA-793 / NCIMB 8826 / WCFS1) (Lactobacillus plantarum): citG, Probable 2-(5''-triphosphoribosyl)-3'-dephosphocoenzyme-A synthase (Q88XT4; by sequence model)
- Leuconostoc mesenteroides subsp. cremoris: citXG, Protein CitXG (O53080)
- Malonomonas rubra: mdcB, Probable 2-(5''-triphosphoribosyl)-3'-dephosphocoenzyme-A synthase (O06922)
- Pectobacterium atrosepticum (strain SCRI 1043 / ATCC BAA-672) (Erwinia carotovora subsp. atroseptica): citG, 2-(5''-triphosphoribosyl)-3'-dephosphocoenzyme-A synthase (Q6D425)
- Pectobacterium carotovorum subsp. carotovorum (strain PC1): citG, Probable 2-(5''-triphosphoribosyl)-3'-dephosphocoenzyme-A synthase (C6DF89; by sequence model)
- Photobacterium profundum (strain SS9): citG, Probable 2-(5''-triphosphoribosyl)-3'-dephosphocoenzyme-A synthase (Q6LPV0; by sequence model)
- Pseudomonas aeruginosa (strain ATCC 15692 / DSM 22644 / CIP 104116 / JCM 14847 / LMG 12228 / 1C / PRS 101 / PAO1): mdcB, Probable 2-(5''-triphosphoribosyl)-3'-dephosphocoenzyme-A synthase (Q9I6S9; by sequence model)
- Pseudomonas aeruginosa (strain LESB58): mdcB, Probable 2-(5''-triphosphoribosyl)-3'-dephosphocoenzyme-A synthase (B7V2C0; by sequence model)
- Pseudomonas aeruginosa (strain UCBPP-PA14): mdcB, Probable 2-(5''-triphosphoribosyl)-3'-dephosphocoenzyme-A synthase (Q02UM6; by sequence model)
- Pseudomonas fluorescens (strain ATCC BAA-477 / NRRL B-23932 / Pf-5): mdcB, Probable 2-(5''-triphosphoribosyl)-3'-dephosphocoenzyme-A synthase (Q4K4F6; by sequence model)
- Pseudomonas fluorescens (strain Pf0-1): mdcB, Probable 2-(5''-triphosphoribosyl)-3'-dephosphocoenzyme-A synthase (Q3K5B6; by sequence model)
- Pseudomonas paraeruginosa (strain DSM 24068 / PA7) (Pseudomonas aeruginosa (strain PA7)): mdcB, Probable 2-(5''-triphosphoribosyl)-3'-dephosphocoenzyme-A synthase (A6UY04; by sequence model)
- Pseudomonas putida (Arthrobacter siderocapsulatus): mdcB, Probable 2-(5''-triphosphoribosyl)-3'-dephosphocoenzyme-A synthase (Q9Z452)
- Pseudomonas savastanoi pv. phaseolicola (strain 1448A / Race 6) (Pseudomonas syringae pv. phaseolicola (strain 1448A / Race 6)): mdcB, Probable 2-(5''-triphosphoribosyl)-3'-dephosphocoenzyme-A synthase (Q48PD2; by sequence model)
- Pseudomonas syringae pv. syringae (strain B728a): mdcB, Probable 2-(5''-triphosphoribosyl)-3'-dephosphocoenzyme-A synthase (Q4ZZA9; by sequence model)
- Pseudomonas syringae pv. tomato (strain ATCC BAA-871 / DC3000): mdcB, Probable 2-(5''-triphosphoribosyl)-3'-dephosphocoenzyme-A synthase (Q87V55; by sequence model)
- Salmonella arizonae (strain ATCC BAA-731 / CDC346-86 / RSK2980): citG, Probable 2-(5''-triphosphoribosyl)-3'-dephosphocoenzyme-A synthase (A9MKG0; by sequence model)
- Salmonella choleraesuis (strain SC-B67): citG2, Probable 2-(5''-triphosphoribosyl)-3'-dephosphocoenzyme-A synthase 2 (Q57RV7; by sequence model); citG1, Probable 2-(5''-triphosphoribosyl)-3'-dephosphocoenzyme-A synthase 1 (Q57TJ8; by sequence model)
- Salmonella gallinarum (strain 287/91 / NCTC 13346): citG, Probable 2-(5''-triphosphoribosyl)-3'-dephosphocoenzyme-A synthase (B5RG98; by sequence model)
- Salmonella paratyphi A (strain ATCC 9150 / SARB42): citG1, Probable 2-(5''-triphosphoribosyl)-3'-dephosphocoenzyme-A synthase 1 (Q5PKJ2; by sequence model); citG2, Probable 2-(5''-triphosphoribosyl)-3'-dephosphocoenzyme-A synthase 2 (Q5PMA7; by sequence model)
- Salmonella typhi: citG2, Probable 2-(5''-triphosphoribosyl)-3'-dephosphocoenzyme-A synthase 2 (Q8Z8J2; by sequence model); citG1, Probable 2-(5''-triphosphoribosyl)-3'-dephosphocoenzyme-A synthase 1 (Q8Z9M0; by sequence model)
- Salmonella typhimurium (strain LT2 / SGSC1412 / ATCC 700720): citG2, Probable 2-(5''-triphosphoribosyl)-3'-dephosphocoenzyme-A synthase 2 (Q8ZR14; by sequence model); citG1, Probable 2-(5''-triphosphoribosyl)-3'-dephosphocoenzyme-A synthase 1 (Q8ZRX9; by sequence model)
- Shigella boydii serotype 18 (strain CDC 3083-94 / BS512): citG, Probable 2-(5''-triphosphoribosyl)-3'-dephosphocoenzyme-A synthase (B2TTH6; by sequence model)
- Shigella flexneri: citG, Probable 2-(5''-triphosphoribosyl)-3'-dephosphocoenzyme-A synthase (Q7UDF6; by sequence model)
- Shigella flexneri serotype 5b (strain 8401): citG, Probable 2-(5''-triphosphoribosyl)-3'-dephosphocoenzyme-A synthase (Q0T703; by sequence model)
- Shigella sonnei (strain Ss046): citG, Probable 2-(5''-triphosphoribosyl)-3'-dephosphocoenzyme-A synthase (Q3Z4I0; by sequence model)
- Streptococcus equi subsp. equi (strain 4047): citG, Probable 2-(5''-triphosphoribosyl)-3'-dephosphocoenzyme-A synthase (C0M6C1; by sequence model)
- Streptococcus equi subsp. zooepidemicus (strain H70): citG, Probable 2-(5''-triphosphoribosyl)-3'-dephosphocoenzyme-A synthase (C0MFF6; by sequence model)
- Streptococcus equi subsp. zooepidemicus (strain MGCS10565): citG, Probable 2-(5''-triphosphoribosyl)-3'-dephosphocoenzyme-A synthase (B4U2X5; by sequence model)
- Streptococcus mutans serotype c (strain ATCC 700610 / UA159): citG, Probable 2-(5''-triphosphoribosyl)-3'-dephosphocoenzyme-A synthase (Q8DUC9; by sequence model)
- Streptococcus pyogenes serotype M1: citG, Probable 2-(5''-triphosphoribosyl)-3'-dephosphocoenzyme-A synthase (P58159)
- Streptococcus pyogenes serotype M18 (strain MGAS8232): citG, Probable 2-(5''-triphosphoribosyl)-3'-dephosphocoenzyme-A synthase (Q8P102; by sequence model)
- Streptococcus pyogenes serotype M2 (strain MGAS10270): citG, Probable 2-(5''-triphosphoribosyl)-3'-dephosphocoenzyme-A synthase (Q1JGR7; by sequence model)
- Streptococcus pyogenes serotype M28 (strain MGAS6180): citG, Probable 2-(5''-triphosphoribosyl)-3'-dephosphocoenzyme-A synthase (Q48TH6; by sequence model)
- Streptococcus pyogenes serotype M3 (strain ATCC BAA-595 / MGAS315): citG, Probable 2-(5''-triphosphoribosyl)-3'-dephosphocoenzyme-A synthase (P0DA30; by sequence model)
- Streptococcus pyogenes serotype M3 (strain SSI-1): citG, Probable 2-(5''-triphosphoribosyl)-3'-dephosphocoenzyme-A synthase (P0DA31; by sequence model)
- Streptococcus pyogenes serotype M4 (strain MGAS10750): citG, Probable 2-(5''-triphosphoribosyl)-3'-dephosphocoenzyme-A synthase (Q1J6I6; by sequence model)
- Streptococcus pyogenes serotype M49 (strain NZ131): citG, Probable 2-(5''-triphosphoribosyl)-3'-dephosphocoenzyme-A synthase (B5XLM1; by sequence model)
- Streptococcus pyogenes serotype M5 (strain Manfredo): citG, Probable 2-(5''-triphosphoribosyl)-3'-dephosphocoenzyme-A synthase (A2REF2; by sequence model)
- Streptococcus pyogenes serotype M6 (strain ATCC BAA-946 / MGAS10394): citG, Probable 2-(5''-triphosphoribosyl)-3'-dephosphocoenzyme-A synthase (Q5XC41; by sequence model)
- Stutzerimonas stutzeri (strain A1501) (Pseudomonas stutzeri): mdcB, Probable 2-(5''-triphosphoribosyl)-3'-dephosphocoenzyme-A synthase (A4VRZ0; by sequence model)
- Vibrio cholerae serotype O1 (strain ATCC 39315 / El Tor Inaba N16961): citG, Probable 2-(5''-triphosphoribosyl)-3'-dephosphocoenzyme-A synthase (Q9KTT7)
- Vibrio cholerae serotype O1 (strain M66-2): citG, Probable 2-(5''-triphosphoribosyl)-3'-dephosphocoenzyme-A synthase (C3LT54; by sequence model)
- Weissella paramesenteroides (Leuconostoc paramesenteroides): citXG, Protein CitXG (Q9RLT3)

Literature: PMID:11948157, PMID:11052675, PMID:11042274, PMID:10924139
